MNXR165545: [pyruvate dehydrogenase (acetyl-transferring)]-phosphatase

Reaction: L-seryl-[pyruvate dehydrogenase E1 alpha subunit] + phosphate = O-phospho-L-seryl-[pyruvate dehydrogenase E1 alpha subunit] + H2O
Not balanced or not checked.
Compounds:
- L-seryl-[pyruvate dehydrogenase E1 alpha subunit] (MNXM1090693; rheaG:13689)
- phosphate (MNXM9; chebi:43474), HO4P, charge -2, SMILES [H]OP(=O)([O-])[O-]
- O-phospho-L-seryl-[pyruvate dehydrogenase E1 alpha subunit] (MNXM1090694; rheaG:13690)
- H2O (WATER; mnx:WATER), H2O, charge 0, SMILES [H]O[H]
EC numbers: 3.1.3.43 ([pyruvate dehydrogenase (acetyl-transferring)]-phosphatase)

The same reaction in each source database:
- Rhea 12669: O-phospho-L-seryl-[pyruvate dehydrogenase E1 alpha subunit] + H2O = L-seryl-[pyruvate dehydrogenase E1 alpha subunit] + phosphate
